Source: MetaCyc pathway diagram

Processes:
1. GDP-α-D-mannose => H2O + GDP-4-dehydro-α-D-rhamnose
   catalysed by: Gmd (needs or is activated by NADP+, Mg2+, Ca2+) (inhibited by p-chloromercuriphenylsulfonate, GDP-α-D-glucose, GDP-L-fucose); Gmd; RfbD; GDP-mannose 4,6-dehydratase; CanM
2. H+ + NADPH + GDP-4-dehydro-α-D-rhamnose => GDP-β-L-fucose + NADP+
   catalysed by: GDP-4-keto-6-deoxymannose-3,5-epimerase-4-reductase

Pathway name: GDP-L-fucose biosynthesis I (from GDP-D-mannose)

Identifier: PWY-66
